# JPH2
Type: protein
Organism: Homo sapiens
Identifier: Q9BR39
Protein name: Junctophilin-2

Curated causal relations that act on it:
SPEG (Striated muscle preferentially expressed protein kinase) up-regulates the activity of JPH2 by phosphorylation.
  Evidence (PMID 27729468; Homo sapiens): Studies in HEK293 cells confirmed that SPEG overexpression increases JPH2 phosphorylation .